A drug

Properties:
  Formula: C14H19N5O4
  Exact mass: 321.1437
  Mol weight: 321.33

Efficacy:
  Antiviral, DNA polymerase inhibitor

Diseases:
  Herpes labialis, Genital herpes
  Herpes zoster

Targets:
  Herpesvirus DNA polymerase

Pathways of the targets:
  Viral replication (ko03240)

Class:
  Antiviral
  DG02840  Anti-herpesvirus agent

This drug is Famciclovir (JAN/USP/INN).
KEGG drug D00317
Also called: Famvir (TN)

Classification:
  Anatomical Therapeutic Chemical (ATC) classification > J ANTIINFECTIVES FOR SYSTEMIC USE > J05 ANTIVIRALS FOR SYSTEMIC USE > J05A DIRECT ACTING ANTIVIRALS > J05AB Nucleosides and nucleotides excl. reverse transcriptase inhibitors > J05AB09 Famciclovir
  Anatomical Therapeutic Chemical (ATC) classification > S SENSORY ORGANS > S01 OPHTHALMOLOGICALS > S01A ANTIINFECTIVES > S01AD Antivirals > S01AD07 Famciclovir
  USP drug classification > Antivirals > Antiherpetic Agents > Famciclovir
  Therapeutic category of drugs in Japan > 6  Agents against pathologic organisms and parasites > 62  Chemotherapeutics > 625  Antivirals > 6250  Antivirals
  Drug groups > Antiviral > DG02840  Anti-herpesvirus agent
  Drug classes > Antiviral > DG02840  Anti-herpesvirus agent
  Antimicrobials > Antivirals > Genome replication inhibitor > Herpesvirus DNA polymerase inhibitor
  Antimicrobials abbreviations > Antivirals > Genome replication inhibitor > Herpesvirus DNA polymerase inhibitor
  New drug approvals in Japan [br08318.html] > Drugs with new active ingredients
  Prodrugs [br08324.html]

Comment:
  Active form of prodrug: Penciclovir
  Therapeutic category: 6250
  ATC code: J05AB09 S01AD07
  Product: D00317<JP/US>

Cross-references:
  CAS: 104227-87-4
  PubChem: 7847383
  LigandBox: D00317
  NIKKAJI: J435.369B
